WBP1
Organism: Homo sapiens
Identifier: Q96G27
Protein name: WW domain-binding protein 1

Regulation collected from pathway and interaction resources:
1. CTLA4 (Cytotoxic T-lymphocyte protein 4) acts on WBP1 [Cellinker; PMID 32589946]
2. ATF6 (Cyclic AMP-dependent transcription factor ATF-6 alpha) induces transcription of WBP1 [TRRUST, DoRothEA confidence D; PMID 21841196]
3. Binding partners, no direction known: WWOX [HINT, IntAct, Lit-BM-17; PMID 15064722, 33961781, 26186194]; WWP1 [HPRD, SPIKE; PMID 9169421, 16713569]; WWP2 [HPRD, SPIKE; PMID 9169421, 16713569]; YAP1 [HINT, HPRD, IntAct, Lit-BM-17; PMID 11687614, 11743730, 25283809, 35044719, 7644498, 9202023]

Intercellular roles and location: adhesion, cell adhesion, intracellular, plasma membrane, transmembrane